Organism: Rhodobacter capsulatus (Rhodopseudomonas capsulata)

Member: Transketolase, gene tktA, UniProt P0CZ16, EC 2.2.1.1
  D-sedoheptulose 7-phosphate + D-glyceraldehyde 3-phosphate = aldehydo-D-ribose 5-phosphate + D-xylulose 5-phosphate [RHEA:10508]
  Cofactors: Mg(2+), Ca(2+), Mn(2+), Co(2+), thiamine diphosphate
  Evidence for the pathway: curator inference

Pathway: pentose phosphate pathway (carbohydrate degradation) in Rhodobacter capsulatus (Rhodopseudomonas capsulata).
